Boron Compounds
Homo sapiens, Comparative Toxicogenomics Database, MeSH D001896

Boron Compounds results in increased expression of mRNA:
- ACTG2, ASNS, CIDEA, DPYSL3, EPHB1, ESM1, IL13RA2, ITPKA, NIBAN1, OLR1, PRICKLE1, PSAT1, PSAT1P3, PTGER4, RGCC, RGMB, SLIT2, TAGLN3, TNC, TRIB3, TUBB2B (PMID 30684454)

Boron Compounds results in decreased expression of mRNA:
- ANGPT2, ASL, ATOH8, ATP8B4, CXCL12, RIPOR3, HLA-DMB, HSD17B2, ID1, ID2, ID3, NR4A2, PCDH20, PDK4, PTGS2, RASD1, SELENOW, SLCO2A1, TELO2, TMEM100 (PMID 30684454)

Effects on cell and tissue processes:
- Boron Compounds results in increased positive regulation of cell death, in Pulmonary Alveoli, Epithelial Cells, Cells, Cultured (PMID 30684454)
